One subsystem of Published model iRS1597, a genome-scale metabolic model of Arabidopsis thaliana: 15 reactions and 16 genes.
The model file names no subsystems; reactions are grouped by the subsystem or pathway that their identifiers have in BiGG, VMH, KEGG or MetaCyc, so a group may be only a fragment of its pathway.

1. Acetyl-CoA:acetyl-CoA C-acetyltransferase
   2 Acetyl-CoA <=> CoA + Acetoacetyl-CoA  (cytoplasm)
   Genes: ACAT2 or ACAT2

2. Acetyl-CoA:acetyl-CoA C-acetyltransferase
   2 Acetyl-CoA <=> CoA + Acetoacetyl-CoA  (mitochondrion)
   Genes: ACAT2

3. Acetyl-CoA:acetyl-CoA C-acetyltransferase
   2 Acetyl-CoA <=> CoA + Acetoacetyl-CoA  (plastid)
   Genes: ACAT2

4. Acetyl-CoA:acetyl-CoA C-acetyltransferase
   2 Acetyl-CoA <=> CoA + Acetoacetyl-CoA  (peroxisome)
   Genes: ACAT2 or (PKT4 or PKT3 or KAT5)

5. (S)-3-Hydroxybutanoyl-CoA:NAD+ oxidoreductase
   NADH + H+ + Acetoacetyl-CoA <=> NAD+ + (S)-3-Hydroxybutanoyl-CoA  (peroxisome)
   Genes: MFP2 and AIM1

6. (S)-3-Hydroxybutanoyl-CoA hydro-lyase
   H2O + Crotonoyl-CoA <=> (S)-3-Hydroxybutanoyl-CoA  (peroxisome)
   Genes: (MFP2 and AIM1) or ECHIA

7. Aldehyde:NAD+ oxidoreductase
   NADH + 2 H+ + Fatty acid => H2O + NAD+ + Aldehyde  (cytoplasm)
   Genes: ALDH7B4

8. primary_alcohol:NAD+ oxidoreductase
   NADH + Aldehyde + H+ <=> NAD+ + Primary alcohol  (cytoplasm)

9. Palmitoyl-CoA:oxygen 2-oxidoreductase
   FAD + Palmitoyl-CoA => FADH2 + trans-Hexadec-2-enoyl-CoA  (peroxisome)
   Genes: DET2

10. Butanoyl-CoA:oxygen 2-oxidoreductase
   Oxygen + Butanoyl-CoA => H2O2 + Crotonoyl-CoA  (peroxisome)
   Genes: ACX3 or ACX6 or ACX5 or ACX4 or ACX1 or ACX2 or IBR3

11. Octanoyl-CoA:oxygen 2-oxidoreductase
   FAD + Octanoyl-CoA => FADH2 + trans-Oct-2-enoyl-CoA  (peroxisome)
   Genes: ACX3 or ACX6 or ACX5 or ACX4 or ACX1 or ACX2 or IBR3

12. Lauroyl-CoA:(acceptor) 2,3-oxidoreductase
   Oxygen + Lauroyl-CoA => H2O2 + 2-trans-Dodecenoyl-CoA  (peroxisome)
   Genes: ACX3 or ACX6 or ACX5 or ACX4 or ACX1 or ACX2 or IBR3

13. Tetradecanoyl-CoA:(acceptor) 2,3-oxidoreductase
   FAD + Tetradecanoyl-CoA => FADH2 + trans-Tetradec-2-enoyl-CoA  (peroxisome)
   Genes: ACX3 or ACX6 or ACX5 or ACX4 or ACX1 or ACX2 or IBR3

14. Hexanoyl-CoA:(acceptor) 2,3-oxidoreductase
   FAD + Hexanoyl-CoA => FADH2 + trans-Hex-2-enoyl-CoA  (peroxisome)
   Genes: ACX3 or ACX6 or ACX5 or ACX4 or ACX1 or ACX2 or IBR3

15. Decanoyl-CoA:(acceptor) 2,3-oxidoreductase
   FAD + Decanoyl-CoA => FADH2 + trans-Dec-2-enoyl-CoA  (peroxisome)
   Genes: ACX3 or ACX6 or ACX5 or ACX4 or ACX1 or ACX2 or IBR3

Subsystem: Fatty Acid Degradation